acyl-CoA:malonyl-CoA C-acyltransferase(decarboxylating, oxoacyl- and enoyl-reducing and thioester-hydrolysing)
KEGG reaction R05188

Equation:
Acetyl-CoA + n Malonyl-CoA + 2n NADPH + 2n H+ <=> Long-chain fatty acid + n CO2 + 2n NADP+ + (n+1) CoA + n H2O

Compounds:
  H2O (C00001, H2O)
  NADPH (C00005, C21H30N7O17P3)
  NADP+ (C00006, C21H29N7O17P3)
  CoA (C00010, C21H36N7O16P3S)
  CO2 (C00011, CO2)
  Acetyl-CoA (C00024, C23H38N7O17P3S)
  H+ (C00080, H)
  Malonyl-CoA (C00083, C24H38N7O19P3S)
  Long-chain fatty acid (C00638, C3H5O2R)

Substrate-product pairs:
  NADPH / NADP+ (RC00001)
  CoA / Acetyl-CoA (RC00004)
  CoA / Malonyl-CoA (RC00004)

Pathways:
  Fatty acid biosynthesis (map00061)

Enzymes:
  fatty-acid synthase system (EC 2.3.1.85)

Orthologs:
  fatty acid synthase, animal type (FASN, K00665): human FASN

Comment:
  multi-step reaction (see map00061)

Cross-references:
  RHEA: 14996
